Organism: Aspergillus fischeri (strain ATCC 1020 / DSM 3700 / CBS 544.65 / FGSC A1164 / JCM 1740 / NRRL 181 / WB 181) (Neosartorya fischeri)

Member: Phosphatidylethanolamine N-methyltransferase, gene CHO2, UniProt A1DIF7, EC 2.1.1.17
  a 1,2-diacyl-sn-glycero-3-phosphoethanolamine + S-adenosyl-L-methionine = a 1,2-diacyl-sn-glycero-3-phospho-N-methylethanolamine + S-adenosyl-L-homocysteine + H(+) [RHEA:11164]
  Location: Endoplasmic reticulum membrane; Multi-pass membrane protein
  Evidence for the pathway: by sequence model

Pathway: phosphatidylcholine biosynthesis (phospholipid metabolism) in Aspergillus fischeri (strain ATCC 1020 / DSM 3700 / CBS 544.65 / FGSC A1164 / JCM 1740 / NRRL 181 / WB 181) (Neosartorya fischeri).
